Ros1: innate immunity interactions
Curated in InnateDB. Organism: Mus musculus.

Zfp322a interacts with Ros1 (physical association; Ros1 dna). chromatin immunoprecipitation array, embryonic stem cell line, PMID 24550733